MNXR103292: PSSA2 hs 16 0 16 0

Reaction: Phosphatidylethanolamine (homo sapiens, C16:0, C16:0) (MNXM147588) + L-serine (MNXM737787) = Ps hs 16 0 16 0 (MNXM148478) + ethanolamine (MNXM218)
Not balanced or not checked.
Compounds:
- Phosphatidylethanolamine (homo sapiens, C16:0, C16:0) (MNXM147588; biggM:pe_hs_16_0_16_0)
- L-serine (MNXM737787; chebi:33384), C3H7NO3, charge 0, SMILES [NH3+][C@@H](CO)C(=O)[O-]
- Ps hs 16 0 16 0 (MNXM148478; biggM:ps_hs_16_0_16_0)
- ethanolamine (MNXM218; chebi:57603), C2H8NO, charge 1, SMILES [NH3+]CCO

The same reaction in each source database:
- BiGG PSSA2_hs_16_0_16_0 (PSSA2 hs 16 0 16 0): Ethanolamine + Ps hs 16 0 16 0[c] = L-Serine + Phosphatidylethanolamine (homo sapiens, C16:0, C16:0)
